alpha-methylphenylalanine
Sus scrofa, Comparative Toxicogenomics Database, MeSH C012436

Effects on cell and tissue processes:
- [deoxynivalenol affects regulation of metabolic process] which results in decreased abundance of alpha-methylphenylalanine, in Serum (PMID 35307453)
